L-tryptophan + NADPH + ATP + H(+) = L-tryptophanal + AMP + diphosphate + NADP(+)
Rhea reaction RHEA:83479

Left side:
- L-tryptophan [L-tryptophan zwitterion]: CHEBI:57912; formula C11H12N2O2, charge 0; SMILES [NH3+][C@@H](Cc1c[nH]c2ccccc12)C(=O)[O-]
- NADPH [NADPH(4−)]: CHEBI:57783; formula C21H26N7O17P3, charge -4; SMILES NC(=O)C1=CN([C@@H]2O[C@H](COP(=O)([O-])OP(=O)([O-])OC[C@H]3O[C@@H](n4cnc5c(N)ncnc54)[C@H](OP(=O)([O-])[O-])[C@@H]3O)[C@@H](O)[C@H]2O)C=CC1
- ATP [ATP(4−)]: CHEBI:30616; formula C10H12N5O13P3, charge -4; SMILES Nc1ncnc2c1ncn2[C@@H]1O[C@H](COP(=O)([O-])OP(=O)([O-])OP(=O)([O-])[O-])[C@@H](O)[C@H]1O
- H(+) [hydron]: CHEBI:15378; formula H, charge 1; SMILES [H+]
Right side:
- L-tryptophanal [L-tryptophanal(1+)]: CHEBI:233078; formula C11H13N2O, charge 1; SMILES [NH3+][C@H](C=O)Cc1c[nH]c2ccccc12
- AMP [adenosine 5'-monophosphate(2−)]: CHEBI:456215; formula C10H12N5O7P, charge -2; SMILES Nc1ncnc2c1ncn2[C@@H]1O[C@H](COP(=O)([O-])[O-])[C@@H](O)[C@H]1O
- diphosphate [diphosphate(3−)]: CHEBI:33019; formula HO7P2, charge -3; SMILES O=P([O-])([O-])OP(=O)([O-])O
- NADP(+) [NADP(3−)]: CHEBI:58349; formula C21H25N7O17P3, charge -3; SMILES NC(=O)c1ccc[n+]([C@@H]2O[C@H](COP(=O)([O-])OP(=O)([O-])OC[C@H]3O[C@@H](n4cnc5c(N)ncnc54)[C@H](OP(=O)([O-])[O-])[C@@H]3O)[C@@H](O)[C@H]2O)c1
Reaction SMILES (left to right): [NH3+][C@@H](CC1=CNC2=C1C=CC=C2)C(=O)[O-].NC1=NC=NC2=C1N=CN2[C@@H]1O[C@H](COP(=O)([O-])OP(=O)([O-])OP(=O)([O-])[O-])[C@@H](O)[C@H]1O.NC(=O)C1=CN([C@@H]2O[C@H](COP(=O)([O-])OP(=O)([O-])OC[C@H]3O[C@@H](N4C=NC5=C4N=CN=C5N)[C@H](OP(=O)([O-])[O-])[C@@H]3O)[C@@H](O)[C@H]2O)C=CC1.[H+]>>[H]C(=O)[C@@H]([NH3+])CC1=CNC2=C1C=CC=C2.NC1=NC=NC2=C1N=CN2[C@@H]1O[C@H](COP(=O)([O-])[O-])[C@@H](O)[C@H]1O.O=P([O-])([O-])OP(=O)([O-])O.NC(=O)C1=CC=C[N+]([C@@H]2O[C@H](COP(=O)([O-])OP(=O)([O-])OC[C@H]3O[C@@H](N4C=NC5=C4N=CN=C5N)[C@H](OP(=O)([O-])[O-])[C@@H]3O)[C@@H](O)[C@H]2O)=C1
Status: approved, chemically balanced.
Specific form of: a carboxylate + NADPH + ATP + H(+) = an aldehyde + AMP + diphosphate + NADP(+) (RHEA:50916)

Enzymes curated in Swiss-Prot (1 proteins, 1 organisms):
- Aspergillus campestris (strain IBT 28561): cpsA, Non-canonical nonribosomal peptide synthetase cpsA (A0A2I1CSH4; physiological direction left-to-right; experimental; PMID:38527935)

Literature: PMID:38527935
